Curated chemical-gene interactions, Comparative Toxicogenomics Database
Organism: Danio rerio

The compound results in decreased expression of mRNA:
- aco1, aimp1a, ALOX5, ano10a, axin2, bace2, bbs4, bbs7, bmp15, brca2, btr16, calhm2.1, ccdc106b, cdc25d, chaf1a, cldni, col27a1a, col5a3a, cops6, cpeb1b, cryba1l2, crygm1, dclk1a, ddx19b, dhfr, dna2, dnajb1a, dnlz, dolk, drd2l, dysf, efhc2, eomesa, ephx5, erbin, ext1c, ezh2, fabp7b, fam113, fhod3b, fkbp16, foxred1, ftr63, gabrb2a, gbx1, gcga, gdi1, ggps1, gmps, GPM6B, grik1a, gyg2, hapln3, hdgfl2, hells, hes1, hoxc8a, hrh2b, ighv5-5, jph1a, kcnb2a, kdm4b, lct, lhfpl4a, lhx9, lyrm5a, mab21l2, man2a1, mmd, myl9b, ndufa12, nkain1, nog2, nr1h5, nr5a2, oclna, otx2b, p2rx3a, pam16, paqr5a, parp4, PAX7, pde12, pdgfbb, pdgfrl, plk2a, pomt1, ppm1g, ppp2r2bb, prelid1a, prss35, ptch2, rassf4a, rcn2, rnf122, rpgra, rps7, rspo3, rtn1a, scin, scinla, SEC22B, sik1, slc26a10, slc2a3a, slc61a1, slco1c1, smarca4a, smc1a, snai1a, snx10a, srp68, stxbp1a, svila, tbx2b, tdrd9, tgm2l, tmed8, tmem238b, tmem44, tmprss15, tpd52l1, tprkb, trpc1, ttc9c, tyr, uggt2, ugt5b6, unc45b, vat1l, vcp, zdhhc18b, zdhhc3b, zmp:0000000930, zmp:0000001268, znf1069 (PMID 28385952)

The compound results in increased expression of mRNA:
- abtb1, acox3, acp5a, acsf2, ADARB1, agxt2, apoba, aqp1a.1, armc6, arrb2b, atg7, b3gnt3.4, bik, capn3a, casq2, ccdc18, cdkn1bb, chac1, cnrip1b, cox17, cpa5, cpb1, il10rb, cst14b.2, degs1, dgki, ela2, ela2l, ela3l, ell2, elp2, epb41b, etv5b, exo5, eya2, fam234b, fam53b, fam8a1b, flt4, foxn1, fth1a, gpr17, gpx1a, HBZ, heatr6, histh1l1, ier2a, ier2b, ier5, ighv1-2, igl1c1, ing5a, itgb7, jun, kcnk3b, klf1, klhl24a, lamp1b, lias, lmbr1, ly75, med6, metap2b, mffa, mfsd2ab, mpg, mpi, myb, myd88, napepld, aspnat, ncoa4, nmt1a, noxo1a, nppc, nup214, opn6a, osbpl10b, oxa1l, pcmtd1, pcyox1, pdgfc, pgpep1, pimr136, plac8l1, pmp22b, PNP, ppox, ppt1, ppt2b, prdx2, prkab1b, psen1, rbm38, rnaset2, s1pr5b, sar1aa, sec62, sesn1, sfrp2, sgk2a, sid4, slc25a37, slc25a47a, slc38a5b, slc44a4, slc6a16b, slc7a3a, smchd1, sox6, src, st3gal1, st8sia3, stxbp2, susd6, tapt1b, TCIRG1, tesk2, tfr1a, tlx3b, tmem106c, tmem129, tob2, tpbgl, traf3ip2b, trappc2, trappc2l, ube2r2, uros, wasf2, zmp:0000000652, znf236 (PMID 28385952)

The compound results in decreased expression of protein:
- ctsd (PMID 28385952)

The compound affects the expression of mRNA:
- fosab (PMID 28385952)

The compound results in increased expression of protein modified form:
- mtor (PMID 28385952)

The compound results in increased phosphorylation of protein:
- rps6kb1b (PMID 28385952)

Effects on cell and tissue processes:
- the compound results in increased positive regulation of TOR signaling, in Heart (PMID 28385952)

Compound: Dieldrin (MeSH D004026)
